Sterol biosynthesis

Organism: Oryza sativa
Source: Plant Reactome R-OSA-1119370; GO: sterol biosynthetic process (GO:0016126)

sterol biosynthesis
Developed by Gramene.org

Parent pathway: Secondary metabolism

Steps in order:

Step 1. Farnesyl-diphosphate farnesyltransferase
Inputs: FAPP
Outputs: PPi + PSQPP
Takes place in: cytosol
Catalysed by: Squalene synthase, obsolete farnesyl-diphosphate farnesyltransferase activity (EC 2.5.1.21)
Trans, trans,farnesyl diphosphate is converted into presqualene diphosphate by enzymatic activity of squalene synthase.
Where:
  FAPP = 2-trans,6-trans-farnesyl diphosphate(3-)
  PSQPP = presqualene diphosphate
  Squalene synthase = any of squalene synthetase (LOC_OS07G10130.1) (Os07g0200700), squalene synthetase (LOC_OS03G59040.1)
Leads to: step 2

Step 2. presqualene diphosphate+NAD(P)H->squalene+NAD(P)++diphosphate
Inputs: PSQPP + NAD(P)H
Outputs: SQNE + NAD(P)+ + PPi
Takes place in: cytosol
Catalysed by: Squalene synthase, obsolete farnesyl-diphosphate farnesyltransferase activity (EC 2.5.1.21)
Presqualene diphosphate is converted into squalene by enzymatic activity of squalene synthase.
Where:
  NAD(P)H = any of NADH, NADPH
  SQNE = squalene
  NAD(P)+ = any of NAD+, NADP+
Leads to: step 3
Leads on, in another pathway, to: squalene+NADPH+O2->(S)-2,3-Epoxysqualene+NADP++H2O (in Cholesterol biosynthesis II (via 24,25-dihydrolanosterol))

Step 3. Squalene monooxygenase
Inputs: O2 + hydrogen donor + SQNE
Outputs: SQOX + H2O + hydrogen acceptor
Takes place in: cytosol
Squalene is converted into (S)-2,3-Epoxysqualene by enzymatic activity of an unknown gene product.
Where:
  SQOX = (S)-2,3-epoxysqualene
Leads to: step 4

Step 4. Cycloartenol synthase
Inputs: SQOX
Outputs: cycloartenol
Takes place in: cytosol
Catalysed by: Cycloartenol synthase., cycloartenol synthase activity (EC 5.4.99.8)
(S)-2,3-Epoxysqualene is converted into cycloartenol by enzymatic activity of Cycloartenol synthase.
Where:
  Cycloartenol synthase. = any of cycloartenol synthase (LOC_OS05G14800.1), cycloartenol synthase (LOC_OS02G04760.1), cycloartenol synthase (LOC_OS11G18310.1), cycloartenol synthase (LOC_OS11G18340.1) (Os11g0286400)
Leads to: step 5

Step 5. S-adenosyl-L-methionine+cycloartenol->S-adenosyl-L-homocysteine+24-methylenecycloartenol
Inputs: AdoMet + cycloartenol
Outputs: AdoHcy + 24-methylenecycloartenol
Takes place in: cytosol
Catalysed by: cycloartenol-C-24-methyltransferase 1 (LOC_OS07G10600.1) (Smt1-1), sterol 24-C-methyltransferase activity (EC 2.1.1.41)
Cycloartenol is converted into 24-methylenecycloartenol by enzymatic activity of Sterol 24-C-methyltransferase.
Where:
  AdoMet = S-adenosyl-L-methionine zwitterion
  AdoHcy = S-adenosyl-L-homocysteine zwitterion
Leads to: step 6

Step 6. a demethylated methyl acceptor+24-methylenecycloartenol+a demethylated methyl acceptor->cycloeucalenol+a methylated methyl acceptor
Inputs: 2 a demethylated methyl acceptor + 24-methylenecycloartenol
Outputs: cycloeucalenol + a methylated methyl acceptor
Takes place in: cytosol
24-methylenecycloartenol is converted into cycloeucalenol by enzymatic activity of an unknown gene product.
Leads to: step 7

Step 7. Cycloeucalenol cycloisomerase
Inputs: cycloeucalenol
Outputs: obtusifoliol
Takes place in: cytosol
Catalysed by: cycloeucalenol cycloisomerase (LOC_OS11G19700.1), cycloeucalenol cycloisomerase activity (EC 5.5.1.9)
Cycloeucalenol is converted into obtusifiol by enzymatic activity of Cycloeucalenol cycloisomerase.
Leads to: step 8

Step 8. Sterol 14-demethylase
Inputs: NADPH + O2 + obtusifoliol + H+
Outputs: H2O + NADP+ + HCOOH + (4alpha)-methyl-(5alpha)-ergosta-8,14,24(28)-trien-3beta-ol
Takes place in: cytosol
Catalysed by: Sterol 14-demethylase., sterol 14-demethylase activity (EC 1.14.14.154)
Obtusifoliol is converted into (4alpha)-methyl-(5alpha)-ergosta-8,14,24(28)-trien-3beta-ol by enzymatic acvtivity of Sterol 14-demethylase.
Where:
  HCOOH = formate
  Sterol 14-demethylase. = any of cytochrome P450 51 (LOC_OS07G37970.1), cytochrome P450 51 (LOC_OS07G37980.1), cytochrome P450 (LOC_OS05G34380.1), cytochrome P450 (LOC_OS07G28110.1), cytochrome P450 51 (LOC_OS07G28160.1)
Leads to: step 9

Step 9. (4alpha)-methyl-(5alpha)-ergosta-8,14,24(28)-trien-3beta-ol+NADPH->4alpha-methylfecosterol+NADP+
Inputs: (4alpha)-methyl-(5alpha)-ergosta-8,14,24(28)-trien-3beta-ol + NADPH
Outputs: 4alpha-methylfecosterol + NADP+
Takes place in: cytosol
Catalysed by: Delta(14)-sterol reductase, Delta14-sterol reductase activity (EC 1.3.1.70)
(4alpha)-methyl-(5alpha)-ergosta-8,14,24(28)-trien-3beta-ol is converted into 4alpha-methylfecosterol by enzymatic activity of Delta(14)-sterol reductase.
Where:
  Delta(14)-sterol reductase = any of delta14-sterol reductase (LOC_OS01G25189.1) (LOC9270556), delta14-sterol reductase (LOC_OS09G39220.1) (LOC9268311)
Leads to: step 10

Step 10. 4alpha-methylfecosterol->24-methylenelophenol
Inputs: 4alpha-methylfecosterol
Outputs: 24-methylenelophenol
Takes place in: cytosol
Catalysed by: 3-beta-hydroxysteroid-Delta-isomerase (LOC_OS01G01369.1) (Os01g0103600), cholestenol delta-isomerase activity (EC 5.3.3.5)
4alpha-methylfecosterol is converted into 24-methylenelophenol by enzymatic activity of Cholestenol Delta-isomerase.
Where:
  24-methylenelophenol = 24-methylidenelophenol
Leads to: step 18, step 11

Step 11. 24-methylenesterol C-methyltransferase
Inputs: 24-methylenelophenol + AdoMet
Outputs: 24-ethylidenelophenol + AdoHcy
Takes place in: cytosol
Catalysed by: C-methyltransferase (LOC_OS03G04340.1) (Smt2-1), 24-methylenesterol C-methyltransferase activity (EC 2.1.1.143)
24-methylenelophenol is converted into 24-ethylidenelophenol by enzymatic activity of an 24-methylenesterol C-methyltransferase.
Where:
  24-ethylidenelophenol = (Z)-24-ethylidenelophenol
Leads to: step 12

Step 12. a demethylated methyl acceptor+24-ethylidenelophenol+a demethylated methyl acceptor->avenasterol+a methylated methyl acceptor
Inputs: 2 a demethylated methyl acceptor + 24-ethylidenelophenol
Outputs: avenasterol + a methylated methyl acceptor
Takes place in: cytosol
24-ethylidenelophenol is converted into avenasterol by enzymatic activity of an unknown gene product.
Leads to: step 13

Step 13. avenasterol->5-dehydroavenasterol
Inputs: avenasterol
Outputs: 5-dehydroavenasterol
Takes place in: cytosol
Avenasterol is converted into 5-dehydroavenasterol by enzymatic activity of an unknown gene product.
Leads to: step 14

Step 14. 5-dehydroavenasterol+NADPH->isofucosterol+NADP+
Inputs: 5-dehydroavenasterol + NADPH
Outputs: isofucosterol + NADP+
Takes place in: cytosol
5-dehydroavenasterol is converted into isofucosterol by enzymatic activity of an unknown gene product.
Leads to: step 15

Step 15. isofucosterol->delta24-25-sitosterol
Inputs: isofucosterol
Outputs: delta24-25-sitosterol
Takes place in: cytosol
Leads to: step 16

Step 16. delta24-25-sitosterol->sitosterol
Inputs: delta24-25-sitosterol
Outputs: sitosterol
Takes place in: cytosol
Leads to: step 17

Step 17. sitosterol+NADP+->stigmasterol+NADPH
Inputs: sitosterol + NADP+
Outputs: stigmasterol + NADPH
Takes place in: cytosol
Sitosterol is converted into stigmasterol by enzymatic activity of an unknown gene product.

Step 18. a demethylated methyl acceptor+24-methylenelophenol+a demethylated methyl acceptor->episterol+a methylated methyl acceptor
Inputs: 2 a demethylated methyl acceptor + 24-methylenelophenol
Outputs: episterol + a methylated methyl acceptor
Takes place in: cytosol
24-methylenelophenol is converted into episterol by enzymatic activity of an unknown gene product.
Leads to: step 19

Step 19. episterol->5-dehydro episterol
Inputs: episterol
Outputs: 5-dehydro episterol
Takes place in: cytosol
Episterol is converted into 5-dehydro episterol by enzymatic activity of an unknown gene product.
Leads to: step 20

Step 20. 5-dehydro episterol+NADPH->24-methylenecholesterol+NADP+
Inputs: 5-dehydro episterol + NADPH
Outputs: 24-methylenecholesterol + NADP+
Takes place in: cytosol
Catalysed by: delta14-sterol reductase (LOC_OS02G26650.1) (Os02g0465400), 7-dehydrocholesterol reductase activity (EC 1.3.1.21)
5-dehydro episterol is converted into 24-methylenecholesterol by enzymatic activity of 7-dehydrocholesterol reductase.
Leads to: step 21

Step 21. 24-methylenecholesterol->24-methyldesmosterol
Inputs: 24-methylenecholesterol
Outputs: 24-methyldesmosterol
Takes place in: cytosol
Leads to: step 24, step 22

Step 22. 24-methyldesmosterol->campesterol
Inputs: 24-methyldesmosterol
Outputs: campesterol
Takes place in: cytosol
24-methyldesmolesterol is converted into campesterol by enzymatic activity of an unknown gene product.
Leads to: step 23

Step 23. campesterol+NADP+->crinosterol+NADPH
Inputs: campesterol + NADP+
Outputs: crinosterol + NADPH
Takes place in: cytosol
Campesterol is converted into crinosterol by enzymatic activity of an unknown gene product.

Step 24. 24-methyldesmosterol->24-epi-campesterol
Inputs: 24-methyldesmosterol
Outputs: 24-epi-campesterol
Takes place in: cytosol
24-methyldesmosterol is converted into 24-epi-capmesterol by enzymatic activity of an unknown gene product.
Leads to: step 25

Step 25. 24-epi-campesterol+NADP+->brassicasterol+NADPH
Inputs: 24-epi-campesterol + NADP+
Outputs: brassicasterol + NADPH
Takes place in: cytosol
24-epi-campesterol is converted into brassicasterol by enzymatic activity of an unknown gene product.

Participating genes (18): LOC9268311, LOC9270556, LOC_OS02G04760.1, LOC_OS03G59040, LOC_OS05G14800.1, LOC_OS05G34380, LOC_OS07G28110, LOC_OS07G28160, LOC_OS07G37970, LOC_OS07G37980.1, LOC_OS11G18310, LOC_OS11G19700, Os01g0103600, Os02g0465400, Os07g0200700, Os11g0286400, Smt1-1, Smt2-1